YIPF3: innate immunity interactions
Curated in InnateDB. Organism: Homo sapiens.

- Complex of 28 interactors (physical association). anti tag coimmunoprecipitation, epithelial cell, embryonic kidney cell line, PMID 21903422